MNXR166509: D-sedoheptulose-7-phosphate isomerase

Reaction: D-glycero-alpha-D-manno-heptose 7-phosphate + D-glycero-beta-D-manno-heptose 7-phosphate = 2 D-sedoheptulose 7-phosphate
Mass and charge balanced.
EC numbers: 5.3.1.28 (D-sedoheptulose-7-phosphate isomerase)

The same reaction in each source database:
- Rhea 27489: 2 D-sedoheptulose 7-phosphate = D-glycero-alpha-D-manno-heptose 7-phosphate + D-glycero-beta-D-manno-heptose 7-phosphate
